Protein complexes predicted from mass spectrometry experiments, hu.MAP 3.0, confidence level 1 of 6 (1 is the highest)
Organism: Homo sapiens
Each line gives the genes, then the name.

ZCCHC17, UTP11 -> Complex 02800.1
SELENOO, CATSPERZ -> Complex 02801.1
BANF1, HDGF, HDGFL2 -> Complex 02802.1
CSDE1, LARP4B -> Complex 02803.1
TKFC, THAP5, THAP8 -> Complex 02804.1
BMP15, HECTD1 -> Complex 02805.1
SYNE2, CAPN6 -> Complex 02806.1
TLR1, TLR6 -> Complex 02807.1
CELA3B, SERPINB1 -> Complex 02808.1
TSPYL6, KDM5B -> Complex 02809.1
ATP2A2, EMD -> Complex 02810.1
C5, C4BPA, ITIH1, MAB21L4, ANKRD22, TIGAR, PHF11, PYCARD -> Complex 02811.1
RNF40, RNF20, IL36A -> Complex 02812.1
RGPD1, NUSAP1 -> Complex 02813.1
CD1B, ALPK1 -> Complex 02814.1
CAMK4, TRIM17 -> Complex 02815.1
CRKL, SOS1, RAPGEF1, PRAG1, PEAK1 -> Complex 02816.1
PPIAL4G, CACNG2 -> Complex 02817.1
SLC15A4, TASL -> Complex 02818.1
NDUFS8, NDUFAB1, NDUFA1, NDUFS4, NDUFB3, NDUFA2, NDUFS5, NDUFS6, NDUFB6, NDUFA3, NDUFB4, NDUFB8, NDUFB2, NDUFA7, NDUFA10, NDUFB10, MT-ND1, MT-ND2, MT-ND3, MT-ND5, NDUFB7, NDUFV2, NDUFS1, NDUFV1, NDUFA8, NDUFV3, NDUFA6, NDUFA5, NDUFA9, FAM185A, DNAJC30, NDUFB11, NDUFA12, NDUFB9 -> Complex 02819.1
COL3A1, KLF15 -> Complex 02820.1
ARHGAP25, MTMR8 -> Complex 02821.1
AMN1, PRELID3A -> Complex 02822.1
WNT4, WNT7B -> Complex 02823.1
HOXB1, AK2, HOXD1, ANGEL1 -> Complex 02824.1
GIPC1, GIPC3 -> Complex 02825.1
PRC1, LTBR, CCDC121, TCHP -> Complex 02826.1
ANOS1, ZFP37 -> Complex 02827.1
STIMATE, GPR151, DUSP12 -> Complex 02828.1
NDST1, ABCE1 -> Complex 02829.1
SFI1, CETN3, SGSM2, CETN2, CETN1, TWIST1, SGSM1, PCID2, FBXO16, POC5, CCDC191, Q8NDB6, EFCAB11 -> Complex 02830.1
CLK3, PRPF38B -> Complex 02831.1
TTC39A, PTRHD1, P2RY12 -> Complex 02832.1
ANKRD13D, MRGPRX4, FKBP11 -> Complex 02833.1
IQGAP2, SDF4 -> Complex 02834.1
CBX3, ZNF776, ADNP2, ZNF280C, SUV39H2 -> Complex 02835.1
IL18RAP, PIGA, PIGP -> Complex 02836.1
NCBP3, FYTTD1 -> Complex 02837.1
DCAF17, ZMAT3 -> Complex 02838.1
PROM1, SIGLECL1 -> Complex 02839.1
